EC 4.1.2.48: low-specificity L-threonine aldolase

Reaction catalysed:
- L-threonine = acetaldehyde + glycine
- L-allo-threonine = acetaldehyde + glycine
Comments:
- The low-specificity L-threonine aldolase can act on both L-threonine and L-allo-threonine.
- The enzyme from Escherichia coli can also act on L-threo-phenylserine and L-erythro-phenylserine.
- The enzyme can also catalyze the aldol condensation of glycolaldehyde and glycine to form 4-hydroxy-L-threonine, an intermediate of pyridoxal phosphate biosynthesis.
- Different from EC 4.1.2.5 and EC 4.1.2.49.
Class: Lyases (EC 4.-.-.-) > Carbon-carbon lyases (EC 4.1.-.-) > Aldehyde-lyases (EC 4.1.2.-)
Rhea reactions: L-threonine = acetaldehyde + glycine (RHEA:19625); L-allo-threonine = acetaldehyde + glycine (RHEA:26209)
Cofactors recorded on its proteins: pyridoxal 5'-phosphate (11)
Pathways recorded on its proteins:
- Amino-acid degradation; L-threonine degradation via aldolase pathway; acetaldehyde and glycine from L-threonine (6)
- Amino-acid biosynthesis; glycine biosynthesis; glycine from L-allo-threonine (1)
- One-carbon metabolism; tetrahydrofolate interconversion (1)
- Amino-acid biosynthesis; glycine biosynthesis; glycine from L-serine (1)

Swiss-Prot proteins (11 in 10 organisms):
- Arabidopsis thaliana (Mouse-ear cress): THA1 (Q8RXU4), THA2 (Q9FPH3)
- Candida albicans (Yeast): GLY1 (O13427)
- Eremothecium gossypii (strain ATCC 10895 / CBS 109.51 / FGSC 9923 / NRRL Y-1056) (Yeast) (Ashbya gossypii): GLY1 (O74267)
- Escherichia coli (strain K12): ltaE (P75823)
- Escherichia coli O157:H7: ltaE (P58319)
- Hydrogenobacter thermophilus (strain DSM 6534 / IAM 12695 / TK-6): glyA (D3DKC4)
- Pseudomonas aeruginosa (strain ATCC 15692 / DSM 22644 / CIP 104116 / JCM 14847 / LMG 12228 / 1C / PRS 101 / PAO1): ltaE (Q9HTF1)
- Pseudomonas sp. (strain NCIMB 10558): ltaE (O50584)
- Saccharomyces cerevisiae (strain ATCC 204508 / S288c) (Baker's yeast): GLY1 (P37303)
- Schizosaccharomyces pombe (strain 972 / ATCC 24843) (Fission yeast): gly1 (O13940)
